A compound

## Properties
  Formula: C25H26O12
  Exact mass: 518.1424
  Mol weight: 518.47

## Reactions
  (-)-Medicocarpin + Malonyl-CoA <=> this compound + CoA (R07741, EC 2.3.1.115)
  this compound <=> (-)-Medicocarpin (R07742)

## Pathways
  Isoflavonoid biosynthesis (map00943)

## Classification
  Lipids > PK  Polyketides > PK12 Flavonoids > PK1207 Pterocarpans
  Phytochemical compounds > Flavonoids > Isoflavonoids > Pterocarpans

Name of this compound: Medicarpin 3-O-glucoside-6'-malonate
KEGG compound C16224

## Cross-references
  PubChem: 47205532
  ChEBI: 80391
  LIPIDMAPS: LMPK12070006
  KNApSAcK: C00010184
  J-GLOBAL: J2.799.129G
